CXCL13: innate immunity interactions
Curated in InnateDB. Organism: Homo sapiens.

Complex of 3 interactors (physical association; CXCL13 dna). electrophoretic mobility supershift assay, monocyte, histiocytic lymphoma cell, PMID 17823304; electrophoretic mobility supershift assay, monocyte, histiocytic lymphoma cell, PMID 17900530